# Dihydroxy-acid dehydratase (ilvD, PA0353); also called DAD

Organism: Pseudomonas aeruginosa PAO1
General function: Involved in metabolic process
Specific function: 2,3-dihydroxy-3-methylbutanoate = 3-methyl-2- oxobutanoate + H(2)O

## Pathways
Metabolic pathways (pae01100); Pantothenate and CoA biosynthesis (pae00770); Valine, leucine and isoleucine biosynthesis (pae00290)

## Metabolites
(R) 2,3-Dihydroxy-3-methylvalerate; (R)-2,3-Dihydroxy-isovalerate; 2,3-Dihydroxyisovaleric acid; 2-Keto-3-methyl-valerate; 3-Methyl-2-oxovaleric acid; a-Ketoisovaleric acid; alpha-Ketoisovaleric acid; Isovaleric acid; Water

## Gene Ontology
Function: carbon-oxygen lyase activity; catalytic activity; dihydroxy-acid dehydratase activity; hydro-lyase activity; lyase activity
Process: branched chain family amino acid biosynthetic process; cellular amino acid and derivative metabolic process; cellular amino acid biosynthetic process; cellular amino acid metabolic process; cellular metabolic process; metabolic process